Relations of Homo sapiens CHI3L2 in Comparative Toxicogenomics Database, through Pathway Commons
Gene-to-gene relations here were derived automatically, often by joining two papers through a shared chemical. They need not mean that one gene acts on the other.

CHI3L2 has its expression controlled by INS [PMID 28628672].
CHI3L2 is affected by 3-isobutyl-1-methyl-7H-xanthine [PMID 28628672]; CGP 52608 [PMID 28238834]; CH-223191 [PMID 28655636]; S-(1,2-dichlorovinyl)-L-cysteine [PMID 35811015]; benzo[a]pyrene [PMID 27901495]; bisphenol A [PMID 27685785, 28628672, 31601247]; butanal [PMID 26079696]; copper(II) sulfate [PMID 19549813]; crocidolite asbestos [PMID 24160326]; cyclosporin A [PMID 20106945]; dexamethasone [PMID 28628672]; indometacin [PMID 28628672]; isotretinoin [PMID 20436886]; lipopolysaccharide [PMID 35811015]; methyl methanesulfonate [PMID 23649840]; nickel atom [PMID 24768652, 25583101]; pentanal [PMID 26079696]; zoledronic acid [PMID 24714768].
CHI3L2 is in a complex with RORA.